Type: chemical
Organism: Homo sapiens

Targets:
[this chemical] down-regulates MET by chemical inhibition. Other

Regulator: NVP-BVU972
Identifier: CID:44206063